SynGO synapse annotation of Tmem108
GO-CAM causal activity model. Organism: Mus musculus.
Rationale: Figure 1: TMEM108 was enriched in PSD biochemical fractions from hippocampal tissue. Figure S2: immunofluorescence labeling of flag-TMEM108 in DIV13 hippocampal neurons showed localization to dendritic spines. Figure 4c: TMEM108 puncta colabeled with GFP-GluA2 in spines as well as dendrites. Based on the known transmembrane topology of this protein, "integral component of ... membrane" term was selected.. Experimental description: M&M: "Mice were derived from mutant embryonic stem (ES) cells obtained from University of California, Davis Mutant Mouse Regional Resource Center (MMRRC: 032633-UCD), where pKOS.29 containing a lacZ/neomycin cassette was targeted at Tmem108 exon 3 (the first coding exon) by homologous recombination (15, 16). In Tmem108 mutant (MT) mice, exon 3 was partially deleted, which generates a premature stop codon." antibody: "Tmem108 antibody was generated against a GST-fusion protein containing the C-terminal amino acids 490-574 and affinity purified as described previously (22). pCAG-GFP and mCherry-C1 were obtained from Addgene. To generate Flag-Tmem108, the Tmem108 cDNA was generated by PCR and subcloned in pFlag-CMV1 downstream of an artificial signal peptide sequence and a Flag epitope (Sigma, E7273)."

Annotated activities:
1. activity of Tmem108 [cell fractionation, cell-based assay, confocal microscopy, immunodetection assay, over expression analysis, qualitative western immunoblotting: PMID 28096412]
   occurs in: postsynaptic density membrane (part of glutamatergic synapse (part of hippocampal formation)) [PMID 28096412]

Gene products: Tmem108